# Fatty acid elongation
KEGG reference pathway map00062
Class: Metabolism > Lipid metabolism

[Fatty acid elongation in mitochondria (module M00085)]
1) Acyl-CoA + Acetyl-CoA => 3-Oxoacyl-CoA. Reaction R00391: Acyl-CoA + Acetyl-CoA <=> CoA + 3-Oxoacyl-CoA [EC 2.3.1.16]. Catalysed by acetyl-CoA acyltransferase 2 (ACAA2, K07508); acetyl-CoA acyltransferase (HADHB, K07509). Genes: human ACAA2, HADHB.
2) 3-Oxoacyl-CoA <=> (3S)-3-Hydroxyacyl-CoA. Reaction R01778: (3S)-3-Hydroxyacyl-CoA + NAD+ <=> 3-Oxoacyl-CoA + NADH + H+ [EC 1.1.1.211, 1.1.1.35]. Catalysed by 3-hydroxyacyl-CoA dehydrogenase (HADH, K00022); enoyl-CoA hydratase / long-chain 3-hydroxyacyl-CoA dehydrogenase (HADHA, K07515). Genes: human HADH, HADHA.
3) (3S)-3-Hydroxyacyl-CoA <=> trans-2,3-Dehydroacyl-CoA. Reaction R02685: (3S)-3-Hydroxyacyl-CoA <=> trans-2,3-Dehydroacyl-CoA + H2O [EC 4.2.1.17, 4.2.1.74]. Catalysed by enoyl-CoA hydratase (ECHS1, K07511); enoyl-CoA hydratase / long-chain 3-hydroxyacyl-CoA dehydrogenase (HADHA, K07515). Genes: human ECHS1, HADHA.
4) trans-2,3-Dehydroacyl-CoA => Acyl-CoA. Reaction R07162: Acyl-CoA + NADP+ <=> trans-2,3-Dehydroacyl-CoA + NADPH + H+ [EC 1.3.1.38]. Catalysed by mitochondrial enoyl-[acyl-carrier protein] reductase / trans-2-enoyl-CoA reductase (MECR, NRBF1, K07512). Genes: human MECR; budding yeast ETR1; Arabidopsis AT3G45770.
5) From the substrate of step 1: Butanoyl-CoA + Acetyl-CoA => 3-Oxohexanoyl-CoA. Reaction R01177: Acetyl-CoA + Butanoyl-CoA <=> CoA + 3-Oxohexanoyl-CoA [EC 2.3.1.16, 2.3.1.9]. Catalysed by acetyl-CoA acyltransferase 2 (ACAA2, K07508); acetyl-CoA acyltransferase (HADHB, K07509). Genes: human ACAA2, HADHB.
6) 3-Oxohexanoyl-CoA <=> (S)-Hydroxyhexanoyl-CoA. Reaction R04748: (S)-Hydroxyhexanoyl-CoA + NAD+ <=> 3-Oxohexanoyl-CoA + NADH + H+ [EC 1.1.1.211, 1.1.1.35]. Catalysed by 3-hydroxyacyl-CoA dehydrogenase (HADH, K00022); enoyl-CoA hydratase / long-chain 3-hydroxyacyl-CoA dehydrogenase (HADHA, K07515). Genes: human HADH, HADHA.
7) (S)-Hydroxyhexanoyl-CoA <=> trans-Hex-2-enoyl-CoA. Reaction R04749: (S)-Hydroxyhexanoyl-CoA <=> trans-Hex-2-enoyl-CoA + H2O [EC 4.2.1.17, 4.2.1.74]. Catalysed by enoyl-CoA hydratase (ECHS1, K07511); enoyl-CoA hydratase / long-chain 3-hydroxyacyl-CoA dehydrogenase (HADHA, K07515). Genes: human ECHS1, HADHA.
8) trans-Hex-2-enoyl-CoA => Hexanoyl-CoA. Reaction R06985: trans-Hex-2-enoyl-CoA + NADPH + H+ <=> Hexanoyl-CoA + NADP+ [EC 1.3.1.38, 1.3.1.8]. Catalysed by mitochondrial enoyl-[acyl-carrier protein] reductase / trans-2-enoyl-CoA reductase (MECR, NRBF1, K07512). Genes: human MECR; budding yeast ETR1; Arabidopsis AT3G45770.
9) Hexanoyl-CoA + Acetyl-CoA => 3-Oxooctanoyl-CoA. Reaction R04747: Hexanoyl-CoA + Acetyl-CoA <=> CoA + 3-Oxooctanoyl-CoA [EC 2.3.1.16]. Catalysed by acetyl-CoA acyltransferase 2 (ACAA2, K07508); acetyl-CoA acyltransferase (HADHB, K07509). Genes: human ACAA2, HADHB.
10) 3-Oxooctanoyl-CoA <=> (S)-3-Hydroxyoctanoyl-CoA. Reaction R04745: (S)-3-Hydroxyoctanoyl-CoA + NAD+ <=> 3-Oxooctanoyl-CoA + NADH + H+ [EC 1.1.1.211, 1.1.1.35]. Catalysed by 3-hydroxyacyl-CoA dehydrogenase (HADH, K00022); enoyl-CoA hydratase / long-chain 3-hydroxyacyl-CoA dehydrogenase (HADHA, K07515). Genes: human HADH, HADHA.
11) (S)-3-Hydroxyoctanoyl-CoA <=> trans-Oct-2-enoyl-CoA. Reaction R04746: (S)-3-Hydroxyoctanoyl-CoA <=> trans-Oct-2-enoyl-CoA + H2O [EC 4.2.1.17, 4.2.1.74]. Catalysed by enoyl-CoA hydratase (ECHS1, K07511); enoyl-CoA hydratase / long-chain 3-hydroxyacyl-CoA dehydrogenase (HADHA, K07515). Genes: human ECHS1, HADHA.
12) trans-Oct-2-enoyl-CoA => Octanoyl-CoA. Reaction R03776: Octanoyl-CoA + NADP+ <=> trans-Oct-2-enoyl-CoA + NADPH + H+ [EC 1.3.1.38, 1.3.1.8]. Catalysed by mitochondrial enoyl-[acyl-carrier protein] reductase / trans-2-enoyl-CoA reductase (MECR, NRBF1, K07512). Genes: human MECR; budding yeast ETR1; Arabidopsis AT3G45770.
13) Octanoyl-CoA + Acetyl-CoA => 3-Oxodecanoyl-CoA. Reaction R03778: Octanoyl-CoA + Acetyl-CoA <=> CoA + 3-Oxodecanoyl-CoA [EC 2.3.1.16]. Catalysed by acetyl-CoA acyltransferase 2 (ACAA2, K07508); acetyl-CoA acyltransferase (HADHB, K07509). Genes: human ACAA2, HADHB.
14) 3-Oxodecanoyl-CoA <=> (S)-Hydroxydecanoyl-CoA. Reaction R04743: (S)-Hydroxydecanoyl-CoA + NAD+ <=> 3-Oxodecanoyl-CoA + NADH + H+ [EC 1.1.1.211, 1.1.1.35]. Catalysed by 3-hydroxyacyl-CoA dehydrogenase (HADH, K00022); enoyl-CoA hydratase / long-chain 3-hydroxyacyl-CoA dehydrogenase (HADHA, K07515). Genes: human HADH, HADHA.
15) (S)-Hydroxydecanoyl-CoA <=> trans-Dec-2-enoyl-CoA. Reaction R04744: (S)-Hydroxydecanoyl-CoA <=> trans-Dec-2-enoyl-CoA + H2O [EC 4.2.1.17, 4.2.1.74]. Catalysed by enoyl-CoA hydratase (ECHS1, K07511); enoyl-CoA hydratase / long-chain 3-hydroxyacyl-CoA dehydrogenase (HADHA, K07515). Genes: human ECHS1, HADHA.
16) trans-Dec-2-enoyl-CoA => Decanoyl-CoA. Reaction R04753: Decanoyl-CoA + NADP+ <=> trans-Dec-2-enoyl-CoA + NADPH + H+ [EC 1.3.1.38, 1.3.1.8]. Catalysed by mitochondrial enoyl-[acyl-carrier protein] reductase / trans-2-enoyl-CoA reductase (MECR, NRBF1, K07512). Genes: human MECR; budding yeast ETR1; Arabidopsis AT3G45770.
17) Decanoyl-CoA + Acetyl-CoA => 3-Oxododecanoyl-CoA. Reaction R04742: Decanoyl-CoA + Acetyl-CoA <=> CoA + 3-Oxododecanoyl-CoA [EC 2.3.1.16]. Catalysed by acetyl-CoA acyltransferase 2 (ACAA2, K07508); acetyl-CoA acyltransferase (HADHB, K07509). Genes: human ACAA2, HADHB.
18) 3-Oxododecanoyl-CoA <=> (S)-3-Hydroxydodecanoyl-CoA. Reaction R04741: (S)-3-Hydroxydodecanoyl-CoA + NAD+ <=> 3-Oxododecanoyl-CoA + NADH + H+ [EC 1.1.1.211, 1.1.1.35]. Catalysed by 3-hydroxyacyl-CoA dehydrogenase (HADH, K00022); enoyl-CoA hydratase / long-chain 3-hydroxyacyl-CoA dehydrogenase (HADHA, K07515). Genes: human HADH, HADHA.
19) (S)-3-Hydroxydodecanoyl-CoA <=> 2-trans-Dodecenoyl-CoA. Reaction R04170: (S)-3-Hydroxydodecanoyl-CoA <=> 2-trans-Dodecenoyl-CoA + H2O [EC 4.2.1.17, 4.2.1.74]. Catalysed by enoyl-CoA hydratase (ECHS1, K07511); enoyl-CoA hydratase / long-chain 3-hydroxyacyl-CoA dehydrogenase (HADHA, K07515). Genes: human ECHS1, HADHA.
20) 2-trans-Dodecenoyl-CoA => Lauroyl-CoA. Reaction R03856: Lauroyl-CoA + NADP+ <=> 2-trans-Dodecenoyl-CoA + NADPH + H+ [EC 1.3.1.38, 1.3.1.8]. Catalysed by mitochondrial enoyl-[acyl-carrier protein] reductase / trans-2-enoyl-CoA reductase (MECR, NRBF1, K07512). Genes: human MECR; budding yeast ETR1; Arabidopsis AT3G45770.
21) Lauroyl-CoA + Acetyl-CoA => 3-Oxotetradecanoyl-CoA. Reaction R03858: Lauroyl-CoA + Acetyl-CoA <=> CoA + 3-Oxotetradecanoyl-CoA [EC 2.3.1.16]. Catalysed by acetyl-CoA acyltransferase 2 (ACAA2, K07508); acetyl-CoA acyltransferase (HADHB, K07509). Genes: human ACAA2, HADHB.
22) 3-Oxotetradecanoyl-CoA <=> (S)-3-Hydroxytetradecanoyl-CoA. Reaction R04739: (S)-3-Hydroxytetradecanoyl-CoA + NAD+ <=> 3-Oxotetradecanoyl-CoA + NADH [EC 1.1.1.211, 1.1.1.35]. Catalysed by 3-hydroxyacyl-CoA dehydrogenase (HADH, K00022); enoyl-CoA hydratase / long-chain 3-hydroxyacyl-CoA dehydrogenase (HADHA, K07515). Genes: human HADH, HADHA.
23) (S)-3-Hydroxytetradecanoyl-CoA <=> trans-Tetradec-2-enoyl-CoA. Reaction R04740: (S)-3-Hydroxytetradecanoyl-CoA <=> trans-Tetradec-2-enoyl-CoA + H2O [EC 4.2.1.17, 4.2.1.74]. Catalysed by enoyl-CoA hydratase (ECHS1, K07511); enoyl-CoA hydratase / long-chain 3-hydroxyacyl-CoA dehydrogenase (HADHA, K07515). Genes: human ECHS1, HADHA.
24) trans-Tetradec-2-enoyl-CoA => Tetradecanoyl-CoA. Reaction R03989: Tetradecanoyl-CoA + NADP+ <=> trans-Tetradec-2-enoyl-CoA + NADPH + H+ [EC 1.3.1.38, 1.3.1.8]. Catalysed by mitochondrial enoyl-[acyl-carrier protein] reductase / trans-2-enoyl-CoA reductase (MECR, NRBF1, K07512). Genes: human MECR; budding yeast ETR1; Arabidopsis AT3G45770.
25) Tetradecanoyl-CoA + Acetyl-CoA => 3-Oxopalmitoyl-CoA. Reaction R03991: Tetradecanoyl-CoA + Acetyl-CoA <=> CoA + 3-Oxopalmitoyl-CoA [EC 2.3.1.155, 2.3.1.16]. Catalysed by acetyl-CoA acyltransferase 2 (ACAA2, K07508); acetyl-CoA acyltransferase (HADHB, K07509). Genes: human ACAA2, HADHB.
26) 3-Oxopalmitoyl-CoA <=> (S)-3-Hydroxyhexadecanoyl-CoA. Reaction R04737: (S)-3-Hydroxyhexadecanoyl-CoA + NAD+ <=> 3-Oxopalmitoyl-CoA + NADH + H+ [EC 1.1.1.211, 1.1.1.35]. Catalysed by 3-hydroxyacyl-CoA dehydrogenase (HADH, K00022); enoyl-CoA hydratase / long-chain 3-hydroxyacyl-CoA dehydrogenase (HADHA, K07515). Genes: human HADH, HADHA.
27) (S)-3-Hydroxyhexadecanoyl-CoA <=> trans-Hexadec-2-enoyl-CoA. Reaction R04738: (S)-3-Hydroxyhexadecanoyl-CoA <=> trans-Hexadec-2-enoyl-CoA + H2O [EC 4.2.1.17, 4.2.1.74]. Catalysed by enoyl-CoA hydratase (ECHS1, K07511); enoyl-CoA hydratase / long-chain 3-hydroxyacyl-CoA dehydrogenase (HADHA, K07515). Genes: human ECHS1, HADHA.
28) trans-Hexadec-2-enoyl-CoA => Palmitoyl-CoA. Reaction R01278: Palmitoyl-CoA + NADP+ <=> trans-Hexadec-2-enoyl-CoA + NADPH + H+ [EC 1.3.1.38, 1.3.1.8]. Catalysed by mitochondrial enoyl-[acyl-carrier protein] reductase / trans-2-enoyl-CoA reductase (MECR, NRBF1, K07512). Genes: human MECR; budding yeast ETR1; Arabidopsis AT3G45770.

[Further reactions]
  Palmitoyl-CoA => Hexadecanoic acid. Reaction R01274: Palmitoyl-CoA + H2O <=> CoA + Hexadecanoic acid [EC 3.1.2.2, 3.1.2.20, 3.1.2.22, 3.1.2.-]. Catalysed by acyl-coenzyme A thioesterase 1/2/4 (ACOT1_2_4, K01068); palmitoyl-protein thioesterase (PPT, K01074); acyl-coenzyme A thioesterase 7 (ACOT7, K17360). Genes: human ACOT2, ACOT7, ACOT4, ACOT1, PPT1, PPT2; budding yeast TES1; Arabidopsis AT1G01710, AT4G00520, AT3G60340, AT4G17470, AT4G17480, AT4G17483, AT5G47330, AT5G47340, AT5G47350.
  2,3-Dehydroacyl-CoA => Acyl-CoA. Reaction R00385: Acyl-CoA + NADP+ <=> 2,3-Dehydroacyl-CoA + NADPH + H+ [EC 1.3.1.8]. Enzyme: acyl-CoA dehydrogenase (NADP+).
  Malonyl-CoA + Very-long-chain acyl-CoA => Very-long-chain 3-oxoacyl-CoA. Reaction R10825: Very-long-chain acyl-CoA + Malonyl-CoA <=> Very-long-chain 3-oxoacyl-CoA + CO2 + CoA [EC 2.3.1.199]. Catalysed by elongation of very long chain fatty acids protein 6 (ELOVL6, K10203); elongation of very long chain fatty acids protein 2 (ELOVL2, K10205); elongation of very long chain fatty acids protein 5 (ELOVL5, K10244); fatty acid elongase 2 (ELO2, K10245); fatty acid elongase 3 (ELO3, K10246); elongation of very long chain fatty acids protein 1 (ELOVL1, K10247); elongation of very long chain fatty acids protein 3 (ELOVL3, K10248); elongation of very long chain fatty acids protein 4 (ELOVL4, K10249); elongation of very long chain fatty acids protein 7 (ELOVL7, K10250); 3-ketoacyl-CoA synthase (KCS, K15397). Genes: human ELOVL6, ELOVL2, ELOVL5, ELOVL1, ELOVL3, ELOVL4, ELOVL7; budding yeast ELO2, ELO1, ELO3; Arabidopsis KCS1, KCS2, KCS3, KCS4, KCS5, KCS6, KCS7, KCS8, KCS9, KCS10, KCS11, KCS12, KCS13, KCS14, KCS15, KCS16, KCS17, KCS18, KCS19, KCS20, KCS21.
  Very-long-chain 3-oxoacyl-CoA => Very-long-chain (3R)-3-hydroxyacyl-CoA. Reaction R10826: Very-long-chain (3R)-3-hydroxyacyl-CoA + NADP+ <=> Very-long-chain 3-oxoacyl-CoA + NADPH + H+ [EC 1.1.1.330]. Catalysed by 17beta-estradiol 17-dehydrogenase / very-long-chain 3-oxoacyl-CoA reductase (HSD17B12, KAR, K10251). Genes: human HSD17B12; budding yeast IFA38; Arabidopsis KCR2, KCR1.
  Very-long-chain (3R)-3-hydroxyacyl-CoA => Very-long-chain trans-2,3-dehydroacyl-CoA. Reaction R10827: Very-long-chain (3R)-3-hydroxyacyl-CoA <=> Very-long-chain trans-2,3-dehydroacyl-CoA + H2O [EC 4.2.1.134]. Catalysed by very-long-chain (3R)-3-hydroxyacyl-CoA dehydratase (HACD, PHS1, K10703). Genes: human HACD2, HACD4, HACD3, HACD1; budding yeast PHS1; Arabidopsis PAS2, AT5G59770.
  Very-long-chain trans-2,3-dehydroacyl-CoA => Long-chain acyl-CoA. Reaction R10828: Very-long-chain acyl-CoA + NADP+ <=> Very-long-chain trans-2,3-dehydroacyl-CoA + NADPH + H+ [EC 1.3.1.93]. Catalysed by very-long-chain enoyl-CoA reductase (TER, TSC13, K10258). Genes: human TECR; budding yeast TSC13; Arabidopsis CER10.
  Long-chain acyl-CoA => Long-chain fatty acid. Reaction R09450: Long-chain acyl-CoA + H2O <=> Long-chain fatty acid + CoA [EC 3.1.2.2]. Catalysed by acyl-coenzyme A thioesterase 1/2/4 (ACOT1_2_4, K01068); acyl-coenzyme A thioesterase THEM4 (THEM4, CTMP, K16339); acyl-coenzyme A thioesterase 7 (ACOT7, K17360); acyl-coenzyme A thioesterase THEM5 (THEM5, K22554); acyl-coenzyme A thioesterase MBLAC2 (MBLAC2, K28199). Genes: human ACOT2, ACOT7, ACOT4, ACOT1, THEM4, THEM5, MBLAC2; budding yeast TES1; Arabidopsis AT1G01710, AT4G00520.

[Other compounds on the map]
  Fatty acid (C00162)

[Modules]
  Fatty acid elongation in endoplasmic reticulum (M00415)
  Fatty acid elongation in mitochondria (M00085)

[Related pathways]
  Fatty acid degradation (map00071)
  Cutin, suberine and wax biosynthesis (map00073)

[Cross-references]
  GO: 0030497

[References]
  Seubert W et al. On the mechanism of malonyl-CoA-independent fatty acid synthesis. I. The mechanism of elongation of long-chain fatty acids by acetyl-CoA. Biochim Biophys Acta 164:498-517 (1968) PMID:4387390
  El-Fakhri M and Middleton B. The existence of an inner-membrane-bound, long acyl-chain-specific 3-hydroxyacyl-CoA dehydrogenase in mammalian mitochondria. Biochim Biophys Acta 713:270-9 (1982) PMID:7150615
  Cassagne C et al. Biosynthesis of very long chain fatty acids in higher plants. Prog Lipid Res 33:55-69 (1994) PMID:8190743
  Jakobsson A et al. Fatty acid elongases in mammals: their regulation and roles in metabolism. Prog Lipid Res 45:237-49 (2006) doi:10.1016/j.plipres.2006.01.004
  Blacklock BJ and Jaworski JG. Substrate specificity of Arabidopsis 3-ketoacyl-CoA synthases. Biochem Biophys Res Commun 346:583-90 (2006) doi:10.1016/j.bbrc.2006.05.162
  Shepherd T and Wynne Griffiths D. The effects of stress on plant cuticular waxes. New Phytol 171:469-99 (2006) doi:10.1111/j.1469-8137.2006.01826.x
  Riezman H. The long and short of fatty acid synthesis. Cell 130:587-8 (2007) doi:10.1016/j.cell.2007.08.008
  Raffaele S et al. Very long chain fatty acid and lipid signaling in the response of plants to pathogens. Plant Signal Behav 4:94-9 (2009) doi:10.4161/psb.4.2.7580
  PubMed ids linked to this entry: 16564093, 16765910, 16866954, 17719534, 19649180, 4387390, 7150615, 8190743
